Reaction: 3,4-dihydroxyphenylacetaldehyde + CoA = 3,4-dihydroxyphenylacetyl-CoA + H2O
Not balanced or not checked.
Compounds:
- 3,4-dihydroxyphenylacetaldehyde (MNXM1401; chebi:27978), C8H8O3, charge 0, SMILES O=CCC1=CC=C(O)C(O)=C1
- CoA (MNXM727276; chebi:57287), C21H32N7O16P3S, charge -4, SMILES CC(C)(COP(=O)([O-])OP(=O)([O-])OC[C@H]1O[C@@H](N2C=NC3=C2N=CN=C3N)[C@H](O)[C@@H]1OP(=O)([O-])[O-])[C@@H](O)C(=O)NCCC(=O)NCCS
- 3,4-dihydroxyphenylacetyl-CoA (MNXM14479; chebi:189558), C29H38N7O19P3S, charge -4, SMILES CC(C)(COP(=O)([O-])OP(=O)([O-])OC[C@H]1O[C@@H](N2C=NC3=C2N=CN=C3N)[C@H](O)[C@@H]1OP(=O)([O-])[O-])[C@@H](O)C(=O)NCCC(=O)NCCSC(=O)CC1=CC=C(O)C(O)=C1
- H2O (WATER; mnx:WATER), H2O, charge 0, SMILES [H]O[H]

The same reaction in each source database:
- BiGG: Coenzyme A + 3,4-Dihydroxyphenylacetaldehyde = H2O H2O + 3 4 Dihydroxyphenylacetyl CoA C29H42N7O19P3S

Names: Phenylacetyl CoA thioesterase

Source identifiers: BiGG 34PHACTE
MetaNetX MNXR94847
